Reaction: ATP + 4-Amino-2-methyl-5-phosphomethylpyrimidine <-> ADP + 2-Methyl-4-amino-5-hydroxymethylpyrimidine diphosphate (SABIO-RK)